Organism: Arabidopsis thaliana
Assembly: Heterotetramer

Components:
1. jasmonates (CHEBI:24937), 1 copy
2. zinc(2+) (CHEBI:29105), 3 copies
3. COI1 (Coronatine-insensitive protein 1, UniProt O04197), 1 copy
4. ASK14 (SKP1-like protein 14, UniProt O81057), 1 copy
5. RBX1A (RING-box protein 1a, UniProt Q940X7), 1 copy
6. CUL1 (Cullin-1, UniProt Q94AH6), 1 copy

EC: 2.3.2.27
Evidence: biological system reconstruction evidence based on inference from background scientific knowledge used in manual assertion (ECO:0005547)
References: PMID 20927106, PMID 21554755

Complex: SCF(COI1) ubiquitin ligase complex, variant CUL1-RBX1A-ASK14
Complex Portal accession: CPX-1441
Also called: SCF-COI1 ubiquitin-ligase complex; Cullin-RING Ligase 1 complex; Cullin-RING ubiquitin Ligase 1 complex; Cullin-Really Interesting New Gene E3 Ligase 1; Cullin-RING E3 ubiquitin ligase 1; CRL1 complex

SCF(COI1) is a member of the SCF (Skp1-Cullin-F-box) E3 ubiquitin ligase family, which catalyse the last step of ubiquitination cascade, promoting transfer of ubiquitin from an E2 enzyme to form a covalent bond with a substrate lysine. It perceives jasmonate signal and degrades Jasmonate ZIM Domain (JAZ) proteins, which repress the transcription factor MYC2 (Q39204) that binds to cis-acting elements of jasmonate response genes.

Properties: CUL1 is rigid and elongated and functions as a scaffold in the complex. ASK14 binds to the N-terminal Cullin repeat region 1 of CUL1 (CR1) and acts as an adapter recruiting the F-box protein COI1 which binds jasmonate and the substrate JAZ proteins. RBX1A binds to the C-terminal cullin-homology domain of CUL1 (CH) and recruits the E2 enzyme. N-terminal tri-helical F-box motif of COI1 binds to ASK14 via its C-terminal horseshoe-shaped solenoid domain formed by 18 tandem leucine-rich repeats (LRR). The top surface of the COI1 LRR domain has three long intra-repeat loops (loop-2, loop-12 and loop-14) that are involved in hormone and polypeptide substrate binding. The short Glu200-Val220 sequence of JAZ family protein TIFY10A (Q9LMA8) functions as the JAZ1 degron. Inositol pentakisphosphate functions as a cofactor of COI1 and potentiates jasmonate perception by the complex.

Gene Ontology: jasmonic acid mediated signaling pathway (GO:0009867); response to jasmonic acid (GO:0009753); SCF ubiquitin ligase complex (GO:0019005)